Tetradecenoyl-ACP (cpd15294) in ModelSEED biochemistry

formula C25H45N2O8PRS, charge -1, mass 565.0

Synonyms: Tetradecenoyl-ACP (n-C14:1ACP); cis-tetradec-7-enoyl-[acyl-carrier protein]; cis-tetradec-7-enoyl-[acyl-carrier protein] (n-C14:1)

BiGG tdeACP

Formed in:
- ATP + ACP + tetradecenoate <=> PPi + AMP + H+ + Tetradecenoyl-ACP (rxn08015, EC 6.2.1.20)
- NADH + H+ + trans-3-cis-7-myristoleoyl-[acyl-carrier protein] <=> NAD + Tetradecenoyl-ACP (rxn08390, EC 1.3.1.9)
- NADPH + H+ + trans-3-cis-7-myristoleoyl-[acyl-carrier protein] <=> NADP + Tetradecenoyl-ACP (rxn08391, EC 1.3.1.10)
- 3 NADPH + O2 + 2 H+ + Dodecanoyl-ACP + Malonyl-acyl-carrierprotein- <=> 3 H2O + 3 NADP + CO2 + ACP + Tetradecenoyl-ACP (rxn09434)
- Tetradecenoyl-ACP [outside] <=> Tetradecenoyl-ACP [inside] (rxn09761)
- 11 NADPH + 10 H+ + Acetoacetyl-ACP + 5 Malonyl-acyl-carrierprotein- <=> 6 H2O + 11 NADP + 5 CO2 + 5 ACP + Tetradecenoyl-ACP (rxn10102)
- HMA <=> H2O + Tetradecenoyl-ACP (rxn13846)
Consumed in:
- Malonyl-acyl-carrierprotein- + Tetradecenoyl-ACP <=> CO2 + ACP + 3-oxo-cis-palm-9-eoyl-[acyl-carrier protein] (rxn08000, EC 2.3.1.41)
- H+ + Tetradecenoyl-ACP + 1-tetradec-7-enoyl-sn-glycerol 3-phosphate <=> ACP + 1,2-ditetradec-7-enoyl-sn-glycerol 3-phosphate (rxn08085, EC 2.3.1.51)
- H2O + Tetradecenoyl-ACP <=> ACP + tetradecenoate (rxn08435, EC 3.1.2.14)
- 2 H+ + Glycerol-3-phosphate + Tetradecenoyl-ACP <=> ACP + 1-tetradec-7-enoyl-sn-glycerol 3-phosphate (rxn08548, EC 2.3.1.15)
- Glycerol-3-phosphate + 0.04 Myristoyl-ACP + Octadecenoyl-ACP + 0.14 Hexadecenoyl-ACP + 0.72 Palmitoyl-ACP + 0.1 Tetradecenoyl-ACP <=> 1,2-diacyl-sn-glycerol 3-phosphate + 2 ACP (rxn10109)
- NADH + 2 H+ + Tetradecenoyl-ACP <=> NAD + Myristoyl-ACP (rxn13850)